MNXR145234: L-1-pyrroline-3-hydroxy-5-carboxylate dehydrogenase

Reaction: NADH (MNXM10) + (4S)-4-hydroxy-L-glutamate (MNXM1371442) + H(+) (MNXM1) = (3R,5S)-1-pyrroline-3-hydroxy-5-carboxylate (MNXM1372469) + NAD(+) (MNXM8) + 2 H2O (WATER)
Mass and charge balanced.
Compounds:
- NADH (MNXM10; chebi:57945), C21H27N7O14P2, charge -2, SMILES NC(=O)C1=CN([C@@H]2O[C@H](COP(=O)([O-])OP(=O)([O-])OC[C@H]3O[C@@H](N4C=NC5=C4N=CN=C5N)[C@H](O)[C@@H]3O)[C@@H](O)[C@H]2O)C=CC1
- (4S)-4-hydroxy-L-glutamate (MNXM1371442; chebi:6331), C5H8NO5, charge -1, SMILES [NH3+][C@@H](C[C@@H](O)C(=O)[O-])C(=O)[O-]
- H(+) (MNXM1; mnx:PROTON), H, charge 1, SMILES [H+]
- (3R,5S)-1-pyrroline-3-hydroxy-5-carboxylate (MNXM1372469; chebi:62612), C5H6NO3, charge -1, SMILES O=C([O-])[C@@H]1C[C@@H](O)C=N1
- NAD(+) (MNXM8; chebi:57540), C21H26N7O14P2, charge -1, SMILES NC(=O)C1=CC=C[N+]([C@@H]2O[C@H](COP(=O)([O-])OP(=O)([O-])OC[C@H]3O[C@@H](N4C=NC5=C4N=CN=C5N)[C@H](O)[C@@H]3O)[C@@H](O)[C@H]2O)=C1
- H2O (WATER; mnx:WATER), H2O, charge 0, SMILES [H]O[H]
EC numbers: 1.2.1.88 (L-glutamate gamma-semialdehyde dehydrogenase); 1.5.1; 1.5.1.12 (Transferred entry: 1.2.1.88)

The same reaction in each source database:
- BiGG PHCD (L-1-pyrroline-3-hydroxy-5-carboxylate dehydrogenase): H+ + Nicotinamide adenine dinucleotide - reduced + L erythro 4 Hydroxyglutamate C5H8NO5 = 2 H2O H2O + Nicotinamide adenine dinucleotide + L 1 Pyrroline 3 hydroxy 5 carboxylate C5H6NO3
- BiGG PHCDm (L 1 pyrroline 3 hydroxy 5 carboxylate dehydrogenase): L erythro 4 Hydroxyglutamate C5H8NO5 + H+ + Nicotinamide adenine dinucleotide - reduced = L 1 Pyrroline 3 hydroxy 5 carboxylate C5H6NO3 + 2 H2O H2O + Nicotinamide adenine dinucleotide
- KEGG R04444 (L-1-pyrroline-3-hydroxy-5-carboxylate:NAD+ oxidoreductase): L-1-Pyrroline-3-hydroxy-5-carboxylate + NAD+ + 2 H2O <=> L-erythro-4-Hydroxyglutamate + NADH + H+
- MetaCyc HYDROXYPYRROLINEDEH-RXN (pyrroline-hydroxy-carboxylate dehydrogenase): (3R,5S)-3-hydroxy-1-pyrroline-5-carboxylate + NAD+ + 2 H2O = H+ + erythro-4-hydroxy-L-glutamate + NADH
- Rhea 31155: (3R,5S)-1-pyrroline-3-hydroxy-5-carboxylate + NAD(+) + 2 H2O = (4S)-4-hydroxy-L-glutamate + NADH + H(+)
- ModelSEED rxn03071 (L-1-Pyrroline-3-hydroxy-5-carboxylate:NAD+ oxidoreductase; 3-hydroxy-1-pyrroline-5-carboxylate dehydrogenase; L-1-pyrroline-3-hydroxy-5-carboxylatedehydrogenase; R04444; pyrroline-hydroxy-carboxylate dehydrogenase): 2 H2O + NAD + 3-Hydroxy-L-1-pyrroline-5-carboxylate = NADH + H+ + 4-Hydroxy-L-glutamate
- ModelSEED rxn27940 (L-1-pyrroline-3-hydroxy-5-carboxylate dehydrogenase; 1-pyrroline-5-carboxylate dehydrogenase; L-1-pyrroline-3-hydroxy-5-carboxylate:NAD+ oxidoreductase; PHCDm): 2 H2O + NAD + 3-Hydroxy-L-1-pyrroline-5-carboxylate = NADH + H+ + L-erythro-4-Hydroxyglutamate
- ModelSEED rxn33582 (1-pyrroline-5-carboxylate dehydrogenase; L-1-pyrroline-3-hydroxy-5-carboxylate dehydrogenase; L-1-pyrroline-3-hydroxy-5-carboxylate:NAD+ oxidoreductase; rxn398_p): 2 H2O + NAD + 3-Hydroxy-L-1-pyrroline-5-carboxylate = NADH + H+ + L-erythro-4-Hydroxyglutamate
